Organism: Homo sapiens

Steps, following the curated links (steps without a link are placed after those that make their inputs):

Step 1: PIM1 phosphorylates GBP1
2 ATP + S-farn-C589-GBP1 => 2 ADP + S-farn-C589, p-S156, T590-GBP1
Takes place in: cytosol
Catalyst: PIM1, protein serine/threonine kinase activity (EC 2.7.11.-)
Inhibited by: S-farn-GBP1:GTP
Proto-oncogene serine/threonine kinase 1 (PIM1) phosphorylates guanylate-binding protein 1 (GBP1) at Ser156 and Thr590. Phosphorylation at Ser156 promotes GBP1 binding to 14-3-3σ (SFN), which sequesters GBP1 in the cytosol and prevents its association with membranes. This inhibitory interaction is thought to suppress GBP1 activity in uninfected cells (Fisch D et al., 2023). The PIM1:GBP1 interaction has also been implicated in drug resistance in certain cancers, including ovarian cancer (De Donato M et al., 2012; Andreoli M et al., 2014). GTP binding to GBP1 disrupts its interaction with PIM1 through an allosteric mechanism (Persico M et al., 2015).
Where:
  S-farn-C589-GBP1: with S-farnesyl-L-cysteine at 589
  S-farn-C589, p-S156, T590-GBP1: with O-phospho-L-serine at 156, O-phospho-L-threonine at 590, S-farnesyl-L-cysteine at 589
  S-farn-GBP1:GTP = complex of GTP, S-farn-C589-GBP1
References, PMID: 21520077, 37797010, 25081641, 25211704
Leads to: step 2

Step 2: SFN binds S-farn-C589,p-S156,T590-GBP1
SFN Dimer + S-farn-C589, p-S156, T590-GBP1 => S-farn-C,p-S,T-GBP1:SFN dimer
Takes place in: cytosol
Phosphorylation of GBP1 at Ser156 promotes GBP1 binding to 14-3-3σ (SFN), which sequesters GBP1 in the cytosol and prevents its association with membranes. This inhibitory interaction is thought to suppress GBP1 activity in uninfected cells (Fisch D et al., 2023).
Where:
  SFN Dimer = complex of 2 SFN
  S-farn-C,p-S,T-GBP1:SFN dimer = complex of SFN Dimer, S-farn-C589, p-S156, T590-GBP1
References, PMID: 37797010

Step 3: CASP1 cleaves GBP1
GBP1 => GBP1(1-192) + GBP1(193-592)
Takes place in: cytosol
Catalyst: Caspase-1 tetramer, cysteine-type endopeptidase activity (EC 3.4.22.-)
Caspase-1 (CASP1) cleaves guanylate-binding protein 1 (GBP1) at aspartate 192 (D192), generating fragments that lose the ability to target intracellular Salmonella Typhimurium, recruit caspase-4 (CASP4), or promote pyroptosis. This cleavage is thought to serve as a feedback mechanism to balance CASP1- and CASP4-mediated cell death during Salmonella infection, but does not occur during Toxoplasma gondii infection, indicating pathogen-specific regulation (Naschberger E et al., 2017; Fisch D et al., 2020).
Where:
  Caspase-1 tetramer = complex of 2 Caspase-1 p10/p20 dimer
  Caspase-1 p10/p20 dimer = complex of CASP1(317-404), CASP1(120-297)
References, PMID: 32783936, 28272793

Genes (4): CASP1, GBP1, PIM1, SFN

These steps make up the pathway: Regulation of GBP-mediated host defense
Reactome R-HSA-9968551; GO: negative regulation of defense response to bacterium (GO:1900425)

Parent pathway: GBP-mediated host defense

Guanylate-binding protein 1 (GBP1) activity is tightly regulated to balance antimicrobial defense and prevent excessive inflammation. Caspase-1 (CASP1) cleaves GBP1 at aspartate 192 (D192), producing inactive fragments that lose the ability to target intracellular Salmonella Typhimurium, recruit caspase-4 (CASP4), or induce pyroptosis. This cleavage acts as a feedback mechanism to limit pyroptotic cell death during bacterial infection but does not occur during Toxoplasma gondii infection, indicating pathogen-specific regulation (Naschberger E et al., 2017; Fisch D et al., 2020). The kinase PIM1 phosphorylates GBP1 at Ser156 and Thr590, with Ser156 phosphorylation promoting binding to 14-3-3σ (SFN), which sequesters GBP1 in the cytosol and suppresses its membrane-associated antimicrobial activity (Fisch D et al., 2023). GTP binding disrupts the PIM1:GBP1 complex through an allosteric mechanism, highlighting how GBP1 integrates nucleotide- and phosphorylation-dependent control to fine-tune host defense (Persico M et al., 2015; De Donato M et al., 2012; Andreoli M et al., 2014).
References, PMID: 32783936, 21520077, 37797010, 25081641, 25211704